(Z)-but-2-ene-1,2,3-tricarboxylate (Homo sapiens): relations recorded in Recon X
These relations were computed from reaction records, so a cited paper may support only one of the underlying steps.

(Z)-but-2-ene-1,2,3-tricarboxylate is produced from (2S,3R)-3-hydroxybutane-1,2,3-tricarboxylate [PMID 856801, 7675781].
(Z)-but-2-ene-1,2,3-tricarboxylate is used to produce (2S,3R)-3-hydroxybutane-1,2,3-tricarboxylate [PMID 856801, 7675781].